iEC1368_DH5a: Alternate Carbon and Nitrogen source, Amines and Polyamines Metabolism
Organism: Escherichia coli DH5[alpha]
1 reaction and 1 gene.
The model file names no subsystems; reactions are grouped by the subsystem or pathway that their identifiers have in BiGG, VMH, KEGG or MetaCyc, so a group may be only a fragment of its pathway.

1. CHOLINE-SULFATASE-RXN, EC 3.1.6.6
   Choline + H+ + Sulfate -> Choline sulfate + H2O  (cytosol)
   Genes: YidJ